MNXR164016: reaction in the MetaNetX namespace

Reaction: H(+) + an N-acyl-[lipoprotein]-(S-acylglyceryl)-L-cysteine = an (S-diacyl-sn-glyceryl)-L-cysteinyl-[apolipoprotein]
Mass and charge balanced.
Compounds:
- H(+) (MNXM1; mnx:PROTON), H, charge 1, SMILES [H+]
- an N-acyl-[lipoprotein]-(S-acylglyceryl)-L-cysteine (MNXM743919; metacycM:Lyso-Form-Lipoprotein-Cysteine), C8H10NO5S*3, charge 0, SMILES [*]C(=O)N[C@@H](CSC[C@@H](O)COC([*])=O)C([*])=O
- an (S-diacyl-sn-glyceryl)-L-cysteinyl-[apolipoprotein] (MNXM731652; metacycM:Diacylglycerol-Prolipoproteins), C8H11NO5S*3, charge 1, SMILES [*]C(=O)OC[C@H](CSC[C@H]([NH3+])C([*])=O)OC([*])=O
EC numbers: 5.4.1.M2

The same reaction in each source database:
- MetaCyc RXN-18673: an (S-diacyl-sn-glyceryl)-L-cysteinyl-[apolipoprotein] = an N-acyl-[lipoprotein]-(S-acylglyceryl)-L-cysteine + H+
